Complement activation on the tubular brush border and its consequences in proteinuric states
Tubulointerstitial inflammation and fibrosis induced by proteinuria: fresh insights. Monica Cortinovis, et al. Front Pharmacol. 2026 May 28;17(NA). PMC13253645, F2

Complement activation on the tubular brush border and its consequences in proteinuric states. During proteinuric conditions, aberrantly filtered complement components are activated in the tubular compartment via the alternative complement pathway, which is initiated by properdin binding to heparan sulfate. Moreover, active plasmin produced by uPA-mediated cleavage of ultrafiltered plasminogen takes part in the formation of anaphylatoxins through a non-canonical pathway. Upon complement activation, C3a binds to its receptor at the apical side of the tubule, and upregulates the expression of pro-inflammatory cytokines (TNF-α, IP-10 and IL-1β) and, by acting in synergy with uPA, induces the expression of versican V1. In addition to C3a, C5b-9 stimulates the production of pro-inflammatory (IL-6, TNF-α) and pro-fibrotic (collagen type IV) factors in proximal tubular epithelial cells. As a consequence, tubulointerstitial inflammation and fibrosis occurs. Abbreviations: Bb, fragment of complement factor B produced by activation of the alternative pathway; IL-1β, interleukin-1β; IL-6, interleukin-6; IP-10, interferon gamma-induced protein-10; TNF-α, tumor necrosis factor-α; uPA, urokinase-type plasminogen activator

Text mining of the figure suggests these Homo sapiens genes: PLAU, PRAP1, PLG, C3, ERVK-2, ERVK-3, CFP, IL6, COL6A1, COL6A2, COL6A3, COL6A5, COL6A6, COL7A1, COL8A1, COL8A2, COL9A1, COL9A2, COL9A3, COL10A1, COL11A1, COL11A2, COL12A1, COL13A1, COL14A1, COL15A1, COL16A1, COL17A1, COL18A1, COL19A1, COL20A1, COL21A1, COL22A1, COL23A1, COL24A1, COL25A1, COL26A1, COL27A1, COL28A1, COL1A1, COL1A2, COL4A1, COL4A2, COL4A3, COL4A4, COL4A5, COL4A6, COL5A1, COL5A2, COL5A3, TNF, IL1A, IL1B, CXCL10, MTPN
